Reaction: N-methyl-L-proline (MNXM12285) + Methyl-Co(III) corrinoid protein (MNXM5822) = L-proline betaine (MNXM18941) + H(+) (MNXM1) + Co(I) corrinoid protein (MNXM5691)
Mass and charge balanced.
Compounds:
- N-methyl-L-proline (MNXM12285; chebi:133743), C6H11NO2, charge 0, SMILES C[NH+]1CCC[C@H]1C(=O)[O-]
- Methyl-Co(III) corrinoid protein (MNXM5822; keggC:C06020), C20H3CoN4*21, charge 1, SMILES [*]/C1=C2/N=C(/C([*])=C3\N=C(/C([*])=C4\N([Co+]C)C([*])(C([*])([*])C4([*])[*])C4([*])N=C1C([*])([*])C4([*])[*])C([*])([*])C3([*])[*])C([*])([*])C2([*])[*]
- L-proline betaine (MNXM18941; chebi:35280), C7H13NO2, charge 0, SMILES C[N+]1(C)CCC[C@H]1C(=O)[O-]
- H(+) (MNXM1; mnx:PROTON), H, charge 1, SMILES [H+]
- Co(I) corrinoid protein (MNXM5691; keggC:C06021), C19CoN4*21, charge 0, SMILES [*]/C1=C2/N=C(/C([*])=C3\N=C(/C([*])=C4\N([Co])C([*])(C([*])([*])C4([*])[*])C4([*])N=C1C([*])([*])C4([*])[*])C([*])([*])C3([*])[*])C([*])([*])C2([*])[*]

The same reaction in each source database:
- KEGG: Stachydrine + Co(I) corrinoid protein <=> Methyl-Co(III) corrinoid protein + N-Methyl-L-proline

Names: L-proline betaine:[Co(I) quaternary-amine-specific corrinoid protein] Co-methyltransferase; proline betaine--corrinoid protein Co-methyltransferase
EC numbers: 2.1.1.388 (proline betaine--corrinoid protein Co-methyltransferase)
Source identifiers: KEGG R13185
MetaNetX MNXR199220
